IRE1–RIDD–RIG-I pathway
Innate Immunity at Mucosal Surfaces: the IRE1-RIDD-RIG-I Pathway. Wayne I. Lencer, et al. Trends Immunol. ;36(7):401-409. PMC4490948, F2

The IRE1–RIDD–RIG-I pathway. The IRE1–RIDD–RIG-I pathway connects the ER with innate immune signaling in response to some forms of the microbial environment and other forms of cellular distress affecting the ER. In the resting state, IRE1α occupies the ER membrane as a monomer bound to Bip. The lumenal domain monitors the ER for dysfunction or signs of danger, which are marked at least in part by the loss of Bip binding (a putative guardee). The transmembrane domain monitors the ER membrane for perturbations in lipid structure (a second putative guardee). Activation likely also depends on IRE1α binding to signs of danger – either misfolded endogenous proteins or invading microbial products. In the case of cholera toxin, very small amounts of the A1-chain entering the ER appear to bind IRE1α, although we do not yet know in what conformation (folded or unfolded). The reaction suggests a role for IRE1α as a pattern recognition receptor. On activation IRE1α oligomerizes and the cytosolic kinase and endonuclease domains are activated to splice XBP-1 mRNA for translation into the active transcription factor, and to cleave other mRNA into fragments that lack markers of self, thus rendering them ligands for the antiviral sensor RIG-I. This general endonuclease activity is termed RIDD. Activation of RIG-I via MAVS leads to an inflammatory response. IRE1α can also induce an inflammatory response by scaffolding to TRAF2 and activating JNK- or IKK-dependent pathways.

Candidate Homo sapiens genes, from OCR of the figure and alias matching: TRAF2, XBP1, MAVS
Candidate Mus musculus genes, from OCR of the figure and alias matching: Traf2, Xbp1, Mavs
